# AZ11657312 (salt free)
Type: synthetic organic

Targets:
1. P2X7 [P2rx7] (antagonist; pA2 7.8; rat)
2. P2X7 [P2RX7] (antagonist; pA2 6.1; human)